N-3-fumaramoyl-(S)-2,3-diaminopropanoyl-adenylate (cpd33594) in ModelSEED biochemistry

formula C17H22N8O10P, charge -1, mass 530.39; SMILES NC(=O)/C=C/C(=O)NC[C@H](N)C(=O)OP(=O)([O-])OC[C@H]1O[C@@H](n2cnc3c(N)ncnc32)[C@H](O)[C@@H]1O; InChIKey FREFPYUWSJHOPS-ABWGKLGFSA-M

MetaCyc CPD-18313

Formed in:
- ATP + 3-{[(2E)-4-amino-4-oxobut-2-enoyl]amino}-L-alanine => PPi + N-3-fumaramoyl-(S)-2,3-diaminopropanoyl-adenylate (rxn43408)
Consumed in:
- ACP + N-3-fumaramoyl-(S)-2,3-diaminopropanoyl-adenylate <=> AMP + H+ (rxn41350)